1,3,7,8-tetrachlorodibenzo-4-dioxin
Rattus norvegicus, Comparative Toxicogenomics Database, MeSH C078329

1,3,7,8-tetrachlorodibenzo-4-dioxin analog results in increased activity of protein:
- Ahr (PMID 28669845)
